MNXR100977: L amino acid ligase gly tyr

Reaction: Gly Try + ADP + phosphate = glycine + ATP + L-tyrosine
Not balanced or not checked.

The same reaction in each source database:
- BiGG LAAL29 (L amino acid ligase gly tyr): ADP C10H12N5O10P2 + H+ + Phosphate + Gly Try C11H14N2O4 = ATP C10H12N5O13P3 + Glycine + L-Tyrosine
